Regulator: SSB (small RNA binding exonuclease protection factor La)
Species: Homo sapiens
Database: CollecTRI2
Regulator class: other regulator or complex
Content: signed links from curated resources and from text mining of abstracts (ExTRI2); counts in brackets are statements of an increase or a decrease

Activated targets (1):
- LAMB1 (laminin subunit beta 1): TRRUST; PMID 21896617

Repressed targets (1):
- HAP1 (huntingtin associated protein 1): TRRUST; PMID 11781104

Targets with no sign in the literature, given a positive sign by the database's default rules (1):
- XIAP (X-linked inhibitor of apoptosis): TRRUST; PMID 10848591
